EC 4.2.1.173: ent-8alpha-hydroxylabd-13-en-15-yl diphosphate synthase

Class: Lyases (EC 4.-.-.-) > Carbon-oxygen lyases (EC 4.2.-.-) > Hydro-lyases (EC 4.2.1.-)
Reaction catalysed:
- ent-8alpha-hydroxylabd-13-en-15-yl diphosphate = (2E,6E,10E)-geranylgeranyl diphosphate + H2O
Rhea reactions: ent-8alpha-hydroxylabd-13-en-15-yl diphosphate = (2E,6E,10E)-geranylgeranyl diphosphate + H2O (RHEA:54648)
Comments:
- Isolated from the plant Salvia miltiorrhiza (red sage).
Cofactors recorded on its proteins: Mg(2+) (1)
Pathways recorded on its proteins:
- Secondary metabolite biosynthesis; terpenoid biosynthesis (1)

Swiss-Prot proteins (1 in 1 organisms):
- Salvia miltiorrhiza (Chinese sage): CPS4 (A0A0U2D9C5)
